Relations of Homo sapiens H2AC13 in PhosphoSitePlus, through Pathway Commons

H2AC13 has its phosphorylation controlled by BUB1 [PMID 18669648, 20068231, 20929775, 21712546, 22071147, 22099307 and 12 more]; CSNK2A1 [PMID 34532094]; DCAF1 [PMID 18669648, 20068231, 20929775, 21712546, 22071147, 22099307 and 12 more]; RPS6KA5 [PMID 15010469, 16319397, 21406692, 28784805]; TRPM6 [PMID 15010469, 16319397, 21406692, 28784805]; VRK1 [PMID 18669648, 20068231, 20929775, 21712546, 22071147, 22099307 and 12 more].